Pathway figure: Proposed working model through which melatonin attenuates aortic expansion in the nicotine-related AAA model
Paper: Melatonin Plays a Critical Protective Role in Nicotine-Related Abdominal Aortic Aneurysm. Liren Duan, et al. Front Physiol. 2020;11:866. PMC7379742, F10
Text mining of the figure suggests these Homo sapiens genes: AKT2, AKT3, AKT1, MTOR

Caption: Proposed working model through which melatonin attenuates aortic expansion in the nicotine-related AAA model. Nicotine activated the AKT-mTOR signaling pathway and induced autophagy dysfunction, thus promoting the switch of the VSMC phenotype from the contractile phenotype to the synthetic phenotype. Melatonin reversed the effects of nicotine, thereby inhibiting aortic expansion.
